Chlorophyll biosynthesis in Prochlorococcus marinus (strain MIT 9313)

Class: Porphyrin-containing compound metabolism

Member: Glutamyl-tRNA reductase, gene hemA (PMT_0567), UniProt Q7V809, EC 1.2.1.70
  (S)-4-amino-5-oxopentanoate + tRNA(Glu) + NADP(+) = L-glutamyl-tRNA(Glu) + NADPH + H(+) [RHEA:12344]
  Evidence for the pathway: by sequence model
Member: Porphobilinogen deaminase, gene hemC (PMT_1273), UniProt Q7V697, EC 2.5.1.61
  4 porphobilinogen + H2O = hydroxymethylbilane + 4 NH4(+) [RHEA:13185]
  Cofactors: dipyrromethane
  Evidence for the pathway: by sequence model
Member: Glutamate-1-semialdehyde 2,1-aminomutase, gene hemL (PMT_1296), UniProt Q7V677, EC 5.4.3.8
  (S)-4-amino-5-oxopentanoate = 5-aminolevulinate [RHEA:14265]
  Cofactors: pyridoxal 5'-phosphate
  Location: Cytoplasm
  Evidence for the pathway: by sequence model
